Pathway: L-arginine biosynthesis
Organism: Streptococcus thermophilus (strain ATCC BAA-250 / LMG 18311)

Class: Amino-acid biosynthesis

Sub-pathway: L-ornithine and N-acetyl-L-glutamate from L-glutamate and N(2)-acetyl-L-ornithine (cyclic)
Step 1 of 1: Arginine biosynthesis bifunctional protein ArgJ, gene argJ (stu0465), UniProt Q5M5L0, EC 2.3.1.35, 2.3.1.1
  N(2)-acetyl-L-ornithine + L-glutamate = N-acetyl-L-glutamate + L-ornithine [RHEA:15349]
  L-glutamate + acetyl-CoA = N-acetyl-L-glutamate + CoA + H(+) [RHEA:24292]
  Location: Cytoplasm
  Evidence for the pathway: by sequence model

Sub-pathway: N(2)-acetyl-L-ornithine from L-glutamate
Step 1 of 4: Arginine biosynthesis bifunctional protein ArgJ, gene argJ (stu0465), UniProt Q5M5L0, EC 2.3.1.35, 2.3.1.1
  N(2)-acetyl-L-ornithine + L-glutamate = N-acetyl-L-glutamate + L-ornithine [RHEA:15349]
  L-glutamate + acetyl-CoA = N-acetyl-L-glutamate + CoA + H(+) [RHEA:24292]
  Location: Cytoplasm
  Evidence for the pathway: by sequence model
Step 3 of 4: N-acetyl-gamma-glutamyl-phosphate reductase, gene argC (stu0464), UniProt Q5M5L1, EC 1.2.1.38
  N-acetyl-L-glutamate 5-semialdehyde + phosphate + NADP(+) = N-acetyl-L-glutamyl 5-phosphate + NADPH + H(+) [RHEA:21588]
  Location: Cytoplasm
  Function: Catalyzes the NADPH-dependent reduction of N-acetyl-5-glutamyl phosphate to yield N-acetyl-L-glutamate 5-semialdehyde.
  Evidence for the pathway: by sequence model

Sub-pathway: carbamoyl phosphate from bicarbonate
Step 1 of 1: Carbamoyl phosphate synthase large chain, gene carB (stu0527), UniProt Q5M5F6, EC 6.3.4.16, 6.3.5.5
  hydrogencarbonate + L-glutamine + 2 ATP + H2O = carbamoyl phosphate + L-glutamate + 2 ADP + phosphate + 2 H(+) [RHEA:18633]
  hydrogencarbonate + NH4(+) + 2 ATP = carbamoyl phosphate + 2 ADP + phosphate + 2 H(+) [RHEA:18029]
  Cofactors: Mg(2+), Mn(2+)
  Function: Large subunit of the glutamine-dependent carbamoyl phosphate synthetase (CPSase). CPSase catalyzes the formation of carbamoyl phosphate from the ammonia moiety of glutamine, carbonate, and phosphate donated by ATP, constituting the first step of 2 biosynthetic pathways, one leading to arginine and/or urea and the other to pyrimidine nucleotides. The large subunit (synthetase) binds the substrates ammonia (free or transferred from glutamine from the small subunit), hydrogencarbonate and ATP and carries out an ATP-coupled ligase reaction, activating hydrogencarbonate by forming carboxy phosphate which reacts with ammonia to form carbamoyl phosphate.
  Evidence for the pathway: by sequence model

Sub-pathway: L-arginine from L-ornithine and carbamoyl phosphate
Step 2 of 3: Argininosuccinate synthase, gene argG (stu1813), UniProt Q5M2K2, EC 6.3.4.5
  L-citrulline + L-aspartate + ATP = 2-(N(omega)-L-arginino)succinate + AMP + diphosphate + H(+) [RHEA:10932]
  Location: Cytoplasm
  Evidence for the pathway: by sequence model
Step 3 of 3: Argininosuccinate lyase, gene argH (stu1812), UniProt Q5M2K3, EC 4.3.2.1
  2-(N(omega)-L-arginino)succinate = fumarate + L-arginine [RHEA:24020]
  Location: Cytoplasm
  Evidence for the pathway: by sequence model
